EGFR signal transduction pathways
Recent advances of novel targeted therapy in non-small cell lung cancer. Jed A Katzel, et al. J Hematol Oncol. 2009;2:2-2. PMC2637898, F3

EGFR signal transduction pathways. Three steps can be schematically defined in the activation of EGFR-dependent intracellular signaling. First, the binding of a receptor-specific ligand occurs in the extracellular portion of the EGFR or of one of the EGFR-related receptors (HER2, HER3, or HER4). Second, the formation of a functionally active EGFR-EGFR dimer (homodimer) or an EGFR-HER2, EGFR-HER3, or EGFR-HER4 dimer (heterodimer) causes the ATP-dependent phosphorylation of specific tyrosine residues in the EGFR intracellular domain. Third, this phosphorylation triggers a complex program of intracellular signals to the cytoplasm and then to the nucleus. The two major intracellular pathways activated by EGFR are the RAS-RAF-MEK-MAPK pathway, which controls gene transcription, cell-cycle progression from the G1 phase to the S phase, and cell proliferation, and the PI3K-Akt pathway, which activates a cascade of anti-apoptotic and prosurvival signals. bFGF, basic fibroblast growth factor, HB-EGF, heparin-binding EGF, MAPK, mitogen-activated protein kinase, PI3K, phosphatidylinositol 3,4,5-kinase, TGFa transforming growth factor alpha, and VEGF, vascular endothelial growth factor. Used with permission from: NEJM 2008 Ciardiello et al.).

Text mining of the figure suggests these Homo sapiens genes: TGFA, EGFR, EGF, HBEGF
